Temozolomide
Macaca mulatta, Comparative Toxicogenomics Database, MeSH D000077204

Interactions in context:
- MGMT protein affects the susceptibility to [Temozolomide co-treated with O(6)-benzylguanine] (PMID 19509470)
